Hypoxia promotes pancreatic cancer initiation, progression, and metastasis through the activation of NFKB-RAGE-KRAS-HIF1A pathway
RAGE is essential for oncogenic KRAS-mediated hypoxic signaling in pancreatic cancer. R Kang, et al. Cell Death Dis. 2014 Oct;5(10):e1480. PMC4237264, F6

Hypoxia promotes pancreatic cancer initiation, progression, and metastasis through the activation of NF-κB-RAGE-KRAS-HIF1α pathway

Text mining of the figure suggests these Homo sapiens genes: PIK3CD, PIK3R4, AKT1, PIK3CA, MAPK3, NFKB1, PIK3R3, PIK3CG, MAPK1, PIK3R5, PIK3R6, PIK3CB, MAP2K2, AKT3, BRAF, HIF1A, KRAS, MAP2K1, ARAF, AGER, AKT2, RAF1
